# FZD10
Organism: Homo sapiens
Identifier: Q9ULW2
Protein name: Frizzled-10

Regulation collected from pathway and interaction resources:
1. WNT7A (Protein Wnt-7a) activates FZD10 [CellCall, CellTalkDB, EMBRACE, Fantom5, NetPath, Ramilowski2015, STRING, Wang, connectomeDB2020, iTALK; PMID 18567805, 12857724]
2. MYOC (Myocilin) acts on FZD10 [Cellinker, EMBRACE, Fantom5, Ramilowski2015, connectomeDB2020, iTALK, talklr; PMID 19188438]
3. WNT1 (Proto-oncogene Wnt-1) activates FZD10 [CellCall, KEGG, Wang, connectomeDB2020; PMID 24599775]
4. WNT3A (Protein Wnt-3a) activates FZD10 [CellCall, Wang, connectomeDB2020; PMID 24599775]
5. WNT7B (Protein Wnt-7b) activates FZD10 [CellCall, CellTalkDB, EMBRACE, Fantom5, HPMR, NetPath, Ramilowski2015, SIGNOR, STRING, Wang, connectomeDB2020, iTALK; PMID 15923619]
6. WNT9A (Protein Wnt-9a) activates FZD10 [CellCall, Wang, connectomeDB2020; PMID 28733458]
7. WNT9B (Protein Wnt-9b) activates FZD10 [CellCall, Wang, connectomeDB2020; PMID 28733458]
8. Signalling regulators without a cited paper, each activates FZD10: BAMBI [KEGG]; ROR1, RYK [CellChatDB-cofactors, KEGG]; ROR2 [CellChatDB-cofactors]; WNT10A, WNT10B, WNT2, WNT2B, WNT3, WNT4, WNT6, WNT8A, WNT8B [Wang]; WNT11, WNT5A [CellCall, CellChatDB, KEGG, Wang]; WNT16 [KEGG, Wang]; WNT5B [CellCall, CellChatDB, Wang]
9. Signalling regulators without a cited paper, each inhibits FZD10: FRZB, WDPCP [KEGG]; RNF43, ZNRF3 [KEGG, KEGG-MEDICUS]; SFRP1, SFRP2, SFRP4, SFRP5 [Wang]
10. Binding partners, no direction known: LRP6 [KEGG, Wang]

Intercellular roles and location: adhesion, cell surface, extracellular, intracellular, matrix adhesion, plasma membrane, plasma membrane transmembrane, receptor, transmembrane
NetPath pathways: Wnt